Text mining of the figure suggests these Homo sapiens genes: RRAGC, PRKAG1, LAMTOR3, MTOR, TSC2

Caption: Segregation analysis in six families with variants identified in genes involved in the mTORC1 pathway. Circles: females; squares: males; vertical bar: carriers of the variants. The arrow points at the proband. Nomenclature is given for each canonical transcript. LAMTOR, late endosomal/lysosomal adaptor MAPK and MTOR activator; MTOR, mechanistic target of rapamycin; NA, not assessed (because no available DNA); PRKAG1, protein kinase AMP-activated non-catalytic subunit gamma 1; RRAGC, Ras-related GTP binding C; TSC, tuberous sclerosis complex; WT, wild type
Paper: Whole Exome Sequencing in Children With Autoimmune Hepatitis Identified Mutations in Genes Involved in the mTORC1 Signaling Pathway. Léa-Philippine Gaigne, et al. Gastro Hep Adv. 2026;5(1). PMC12605072, F1
Pathway figure: Segregation analysis in six families with variants identified in genes involved in the mTORC1 pathway
